pyruvate oxidase (EC 1.2.3.3): catalytic mechanism

Pyruvate oxidase requires both thiamine diphosphate and FAD as cofactors. It catalyses the decarboxylation of pyruvate in four steps and the energy released it partially stored in acetyl phosphate. It is important for aerobic growth.
Reference protein: Pyruvate oxidase, pox5 (P37063) of Lactiplantibacillus plantarum (strain ATCC BAA-793 / NCIMB 8826 / WCFS1) (Lactobacillus plantarum)
Reaction: dioxygen (CHEBI:15379) + pyruvate (CHEBI:15361) + hydron (CHEBI:15378) + hydrogenphosphate (CHEBI:43474) => acetyl phosphate(2-) (CHEBI:22191) + carbon dioxide (CHEBI:16526) + hydrogen peroxide (CHEBI:16240)

Catalytic residues:
- Val394 (Val394 in PDB 1pow chain A, CATH 3.40.50.970): polar/non-polar interaction, promote heterolysis, radical stabiliser, steric role
- Phe479 (Phe479 in PDB 1pow chain A, CATH 3.40.50.970): electrostatic destabiliser, polar/non-polar interaction, promote heterolysis, radical stabiliser
- Ile480 (Ile480 in PDB 1pow chain A, CATH 3.40.50.970): electrostatic destabiliser, polar/non-polar interaction, promote heterolysis, radical stabiliser
- Glu483 (Glu483 in PDB 1pow chain A, CATH 3.40.50.970): radical stabiliser
- Arg264 (Arg264 in PDB 1pow chain A, CATH 3.40.50.1220): radical stabiliser
- Gln122 (Gln122 in PDB 1pow chain A, CATH 3.40.50.970): activator, electrostatic destabiliser, hydrogen bond acceptor, hydrogen bond donor, promote heterolysis
- Phe121 (Phe121 in PDB 1pow chain A, CATH 3.40.50.970): electrostatic destabiliser, polar/non-polar interaction, promote heterolysis, radical stabiliser
- Glu59 (Glu59 in PDB 1pow chain A, CATH 3.40.50.970): activator, hydrogen bond acceptor, increase acidity, proton acceptor, proton donor

Mechanism proposal 1 (rating 3 of 3): The TPP (thiamine diphosphate) cofactor is activated by the formation of an ionic N1'-H...O bond between the N1' atom of the aminopyrimidine ring of the cofactor and the OG of the intrinsic Glu59, resulting in the transfer of a negative charge from the protein to the cofactor. This transfer then imposes an active V-conformation that brings the N4' atom of the cofactor to the distance required for the intramolecular C2-H...N4' hydrogen bond with the thiazolium C2 atom. This initial activation is then followed by abstraction of the proton from the C2 atom. The resulting carbanion of thiamine diphosphate initiates a nucleophilic attack on the carbonyl carbon of pyruvate in an addition reaction. Pyruvate is now covalently attached to the TPP cofactor and undergoes decarboxylation. This is followed by a single electron transfer from the high energy thamine diphosphate enamine intermediate to the FAD, resulting in bond order rearrangement and deprotonation of the alcohol group present on the intermediate. This intermediate undergoes tautomerisatoin and the thiamine ring nitrogen acts as an electron sink in the formation of the radical tautomer. Phosphate initiates a nucleophilic attack on the kinetically stable anion radical adduct. The high energy phosphate radical delivers a second reducing equivalent to the FAD semiquinone. The tetrahedral anion intermediate collapses. This forms the high energy metabolite acetyl-phosphate. The FAD diradical transfers one of its electrons to dioxygen with subsequent loss of a single proton. The FADH transfers the second radical and proton to the dioxygen to regenerate the FAD cofactor and hydrogen peroxide. The TTP cofactor is regenerated by reprotonation of the C2 position.
Step 1. The TTP cofactor adopts the V configuration which brings the 4 imino group of the aminopyrimidine ring close to the C2 carbon of the thiazolium ring [PMID:16680160]. Hydrogen bonding of the carboxylate group from Glu59' to N1' of the aminopyrimidine ring increases the basic nature of the 4' position by stabilising the 4'-imino tautomeric form, allowing the group to deprotonate the C1 position of the thiamine ring. As a result, the cofactor is activated towards electrophilic attack.
Step 2. The carbanion of thiamine diphosphate initiates a nucleophilic attack on the carbonyl carbon of pyruvate in an addition reaction. The conjugated double bond system of the cofactor undergoes rearrangement which results in the deprotonation of Glu59'. The 4' enamine tautomer is favoured by the formation of a strong hydrogen bond between the side chain carbonyl group of Glu59' and the N1 hydrogen.
Step 3. The covalently bound pyruvate undergoes decarboxylation.
Step 4. A single electron is transferred from the high energy thamine diphosphate enamine intermediate to the FAD, resulting in bond order rearrangement and deprotonation of the alcohol group present on the intermediate.
Step 5. Tautomerisation of the resulting radical intermediate.
Step 6. The thiamine ring nitrogen acts as an electron sink in the formation of the radical tautomer.
Step 7. Phosphate attacks the kinetically stable anion radical adduct. Kinetics experiments have shown the presence of phosphate to enhance the rate of electron transfer [PMID:19476487]. The negative charge resulting from the nucleophilic attack by phosphate is thought to reduce the potential of the intermediate and therefore increase the driving force of the following electron transfer to FAD.
Step 8. The high energy phosphate radical delivers a second reducing equivalent to the FAD semiquinone.
Step 9. Prior to this step there is a rearrangement of electrons in the TPP-substrate adduct which results in a negative charge on the oxygen atom. The tetrahedral anion intermediate collapses. This forms the high energy metabolite acetyl-phosphate.
Step 10. The FAD diradical transfers one of its electrons to dioxygen with subsequent loss of a single proton.
Step 11. The FADH transfers the second radical and proton to the dioxygen to regenerate the FAD cofactor and hydrogen peroxide.
Step 12. The C2 atom of the thamine ring is exposed to the solvent. Reprotonation of the anion regenerates the TPP cofactor.
Chemical components: unimolecular elimination by the conjugate base, tautomerisation (not keto-enol), intermediate collapse, decarboxylation, intermediate terminated, inferred reaction step, electron transfer, radical formation, cofactor used, bimolecular elimination, intermediate formation, rate-determining step, proton transfer, bimolecular nucleophilic addition, native state of cofactor regenerated, overall product formed, redox reaction, overall reactant used, native state of enzyme regenerated
References: Mechanism of Elementary Catalytic Steps of Pyruvate Oxidase fromLactobacillus plantarum† (PMID:10978159); The Role of Val-265 for Flavin Adenine Dinucleotide (FAD) Binding in Pyruvate Oxidase: FTIR, Kinetic, and Crystallographic Studies on the Enzyme Variant V265A†,‡ (PMID:15794646); The catalytic cycle of a thiamin diphosphate enzyme examined by cryocrystallography (PMID:16680160); Reaction mechanisms of thiamin diphosphate enzymes: redox reactions (PMID:19476487); The Refined Structures of a Stabilized Mutant and of Wild-type Pyruvate Oxidase from Lactobacillus plantarum (PMID:8145244); Activation of Thiamin Diphosphate and FAD in the Phosphatedependent Pyruvate Oxidase fromLactobacillus plantarum (PMID:9582325); Structure of the thiamine- and flavin-dependent enzyme pyruvate oxidase (PMID:8438155)
